Sema3a
Organism: Mus musculus
Protein name: Semaphorin-3A

Receptors in cell-cell communication lists:
Nrp1 (Neuropilin-1): listed by Baccin 2020, Cain 2020, CellTalkDB, ConnectomeDB2025, NicheNet v1, OmniPath ligrecextra, Skelly 2018; stimulation; secreted ligand; curators' verdict: not expressed; PMID 27858201, 22948112, 10520994, 15721238, 9331348, 29067024, 15814794, 15121181, 10498602, 10196546, 25335892, 10934324
Nrp2 (Neuropilin-2): listed by Baccin 2020, Cain 2020, CellTalkDB, ConnectomeDB2025, LIANA mouse consensus, OmniPath ligrecextra, Skelly 2018; secreted ligand; curators' verdict: not expressed; PMID 22948112, 18283547, 21059704, 26633812
Plxna1 (Plexin-A1): listed by Baccin 2020, Cain 2020, CellTalkDB, ConnectomeDB2025, NicheNet v1, OmniPath ligrecextra, Skelly 2018; stimulation; secreted ligand; curators' verdict: not expressed; PMID 30353093, 10520994, 11239433, 25335892, 15121181
Plxna2 (Plexin-A2): listed by Baccin 2020, Cain 2020, CellTalkDB, ConnectomeDB2025, NicheNet v1, OmniPath ligrecextra, Skelly 2018; stimulation; secreted ligand; curators' verdict: not expressed; PMID 10934324, 11239433, 23104057, 10679438
Plxna4 (Plexin-A4): listed by Baccin 2020, Cain 2020, CellTalkDB, ConnectomeDB2025, NicheNet v1, OmniPath ligrecextra, Skelly 2018; stimulation; secreted ligand; curators' verdict: not expressed; PMID 24332039, 15721238, 19020035, 25335892, 26633812, 33503438, 15814794
Plxna3 (Plexin-A3): listed by Cain 2020, ConnectomeDB2025, NicheNet v1, OmniPath ligrecextra, Skelly 2018; predicted; PMID 19020035, 32196115
Nrp1+Plxna1: listed by CellChatDB v2, LIANA mouse consensus; SEMA3 signalling; secreted signaling; PMID 27533782
Nrp1+Plxna2: listed by CellChatDB v2, LIANA mouse consensus; SEMA3 signalling; secreted signaling; PMID 27533782
Nrp1+Plxna3: listed by CellChatDB v2, LIANA mouse consensus; SEMA3 signalling; secreted signaling; PMID 27533782
Nrp1+Plxna4: listed by CellChatDB v2, LIANA mouse consensus; SEMA3 signalling; secreted signaling; PMID 27533782
Cntn2 (Contactin-2): listed by ConnectomeDB2025; PMID 26633812
L1cam (Neural cell adhesion molecule L1): listed by ConnectomeDB2025; PMID 15121181
Npr1 (Atrial natriuretic peptide receptor 1): listed by NicheNet v1; predicted